Reaction: L-aspartate (MNXM1364497) + H(+) (MNXM1) + N-acetyl-beta-D-glucosaminylamine (MNXM3313) = N(4)-(beta-N-acetyl-D-glucosaminyl)-L-asparagine (MNXM2256) + H2O (WATER)
Mass and charge balanced.
Compounds:
- L-aspartate (MNXM1364497; chebi:29991), C4H6NO4, charge -1, SMILES [NH3+][C@@H](CC(=O)[O-])C(=O)[O-]
- H(+) (MNXM1; mnx:PROTON), H, charge 1, SMILES [H+]
- N-acetyl-beta-D-glucosaminylamine (MNXM3313; chebi:15947), C8H16N2O5, charge 0, SMILES CC(=O)N[C@@H]1[C@@H](O)[C@H](O)[C@@H](CO)O[C@H]1N
- N(4)-(beta-N-acetyl-D-glucosaminyl)-L-asparagine (MNXM2256; chebi:58080), C12H21N3O8, charge 0, SMILES CC(=O)N[C@@H]1[C@@H](O)[C@H](O)[C@@H](CO)O[C@H]1NC(=O)C[C@H]([NH3+])C(=O)[O-]
- H2O (WATER; mnx:WATER), H2O, charge 0, SMILES [H]O[H]

The same reaction in each source database:
- KEGG: N4-(Acetyl-beta-D-glucosaminyl)asparagine + H2O <=> N-Acetyl-beta-D-glucosaminylamine + L-Aspartate
- MetaCyc: N4-(beta-N-acetyl-D-glucosaminyl)-L-asparagine + H2O => H+ + N-acetyl-beta-glucosaminylamine + L-aspartate
- Rhea: N(4)-(beta-N-acetyl-D-glucosaminyl)-L-asparagine + H2O = N-acetyl-beta-D-glucosaminylamine + L-aspartate + H(+)
- SABIO-RK: H2O + N4-(Acetyl-beta-D-glucosaminyl)asparagine = L-Aspartate + N-Acetyl-beta-D-glucosaminylamine
- ModelSEED: H2O + N4-(Acetyl-beta-D-glucosaminyl)asparagine = L-Aspartate + N-Acetyl-beta-D-glucosaminylamine
- VMH: Water + N4-(Acetyl-Beta-D-Glucosaminyl)Asparagine => h + L-aspartate + N-Acetyl-Beta-D-Glucosaminylamine

Names: N4-(beta-N-acetyl-D-glucosaminyl)-L-asparagine amidohydrolase; N4-(beta-N-Acetyl-D-glucosaminyl)-L-asparagine amidohydrolase; 4-N-(beta-N-acetyl-D-glucosaminyl)-L-asparagine amidohydrolase; N-aspartyl-beta-glucosaminidase; N4-(beta-N-acetylglucosaminyl)-L-asparaginase; R03421; aspartylglucosaminidase; aspartylglucosylaminase; aspartylglucosylamine deaspartylase; aspartylglycosylamine amidohydrolase; beta-aspartylglucosylamine amidohydrolase; glucosylamidase; N(4)-(beta-N-acetylglucosaminyl)-L-asparaginase
EC numbers: 3.5.1.26 (N(4)-(beta-N-acetylglucosaminyl)-L-asparaginase)
Source identifiers: KEGG R03421, MetaCyc 3.5.1.26-RXN, Rhea 11544, SABIO-RK 3220, ModelSEED rxn02452, VMH HMR_9530
MetaNetX MNXR108158
